Histamine receptors
Signed pathway graph from Reactome. Organism: Homo sapiens.
Genes (2): HRH1, HRH2

H1 receptor:histamine is a complex of Histamine, HRH1
H2 receptor:histamine is a complex of HRH2, Histamine
H3/4 receptor:histamine is a complex of Histamine, Histamine 3/4 receptor